# GALM
Type: protein
Organism: Homo sapiens
Identifier: Q96C23
Protein name: Galactose mutarotase

Targets:
GALM up-regulates the quantity of alpha-D-galactose (small molecule) by chemical modification. PMID 12753898
GALM down-regulates the quantity of beta-D-galactose (small molecule) by chemical modification. PMID 12753898